MNXR206137: reaction in the MetaNetX namespace

Reaction: nicotinate beta-D-ribonucleotide (MNXM1108016) + H(+) (MNXM1) + ATP (MNXM3) = diphosphate (MNXM11) + Deamino-NAD (MNXM1560596)
Mass and charge balanced.
Compounds:
- nicotinate beta-D-ribonucleotide (MNXM1108016; chebi:57502), C11H12NO9P, charge -2, SMILES O=C([O-])C1=CC=C[N+]([C@@H]2O[C@H](COP(=O)([O-])[O-])[C@@H](O)[C@H]2O)=C1
- H(+) (MNXM1; mnx:PROTON), H, charge 1, SMILES [H+]
- ATP (MNXM3; chebi:30616), C10H12N5O13P3, charge -4, SMILES NC1=NC=NC2=C1N=CN2[C@@H]1O[C@H](COP(=O)([O-])OP(=O)([O-])OP(=O)([O-])[O-])[C@@H](O)[C@H]1O
- diphosphate (MNXM11; chebi:33019), HO7P2, charge -3, SMILES [H]OP(=O)([O-])OP(=O)([O-])[O-]
- Deamino-NAD (MNXM1560596; vmhM:dnad), C21H24N6O15P2, charge -2, SMILES NC1=C2N=CN(C3O[C@@H](COP(=O)([O-])OP(=O)([O-])OC[C@@H]4OC([N+]5=CC=CC(C(=O)[O-])=C5)C(O)[C@H]4O)[C@H](O)C3O)C2=NC=N1

The same reaction in each source database:
- VMH NNATm: h + ATP + Nicotinate D-ribonucleotide => Diphosphate + Deamino-NAD+
- VMH NNATn: ATP + h + Nicotinate D-ribonucleotide => Diphosphate + Deamino-NAD+
- VMH NNATr: h + ATP + Nicotinate D-ribonucleotide => Diphosphate + Deamino-NAD+
